Resins, Plant
Rattus norvegicus, Comparative Toxicogenomics Database, MeSH D012116

Resins, Plant results in increased expression of mRNA:
- Bcl2, Cyp1a1, Cyp2b1, Cyp2b2, Cyp2c6, Cyp2e1, Cyp3a2, Cyp3a23-3a1, Nol3 (PMID 30251054)

Resins, Plant results in decreased expression of mRNA:
- Cyp4a1, Cyp4a2 (PMID 30251054)

Resins, Plant results in decreased activity of protein:
- Gpt (PMID 30251054)

Effects on cell and tissue processes:
- Resins, Plant results in decreased alkaline phosphatase activity, in Blood (PMID 30251054)
- Resins, Plant results in decreased blood coagulation, in Blood (PMID 30251054)
- Resins, Plant affects erythrocyte homeostasis, in Blood (PMID 30251054)
- Resins, Plant results in decreased hemoglobin biosynthetic process, in Blood (PMID 30251054)
- Resins, Plant results in decreased L-aspartate:2-oxoglutarate aminotransferase activity, in Blood (PMID 30251054)
- Resins, Plant results in increased protein oxidation, in Liver (PMID 30251054)
- Resins, Plant results in decreased triglyceride biosynthetic process, in Blood (PMID 30251054)
